2-Oxopent-4-enoate Metabolism 2 (SMP0002049, PW002035)

Organism: Escherichia coli
Category: Metabolite Pathway / Metabolic

Description:
The pathway starts with trans-cinnamate interacting with a hydrogen ion, an oxygen molecule, and a NADH through a cinnamate dioxygenase resulting in a NAD and a Cis-3-(3-carboxyethyl)-3,5-cyclohexadiene-1,2-diol which then interact together through a 2,3-dihydroxy-2,3-dihydrophenylpropionate dehydrogenase resulting in the release of a hydrogen ion, an NADH molecule and a 2,3 dihydroxy-trans-cinnamate. The second way by which the 2,3 dihydroxy-trans-cinnamate is acquired is through a 3-hydroxy-trans-cinnamate interacting with a hydrogen ion, a NADH and an oxygen molecule through a 3-(3-hydroxyphenyl)propionate 2-hydroxylase resulting in the release of a NAD molecule, a water molecule and a 2,3-dihydroxy-trans-cinnamate. The compound 2,3 dihydroxy-trans-cinnamate then interacts with an oxygen molecule through a 2,3-dihydroxyphenylpropionate 1,2-dioxygenase resulting in a hydrogen ion and a 2-hydroxy-6-oxonona-2,4,7-triene-1,9-dioate. The latter compound then interacts with a water molecule through a 2-hydroxy-6-oxononatrienedioate hydrolase resulting in a release of a hydrogen ion, a fumarate molecule and (2Z)-2-hydroxypenta-2,4-dienoate. The latter compound reacts spontaneously to isomerize into a 2-oxopent-4-enoate. This compound is then hydrated through a 2-oxopent-4-enoate hydratase resulting in a 4-hydroxy-2-oxopentanoate. This compound then interacts with a 4-hydroxy-2-ketovalerate aldolase resulting in the release of a pyruvate, and an acetaldehyde. The acetaldehyde then interacts with a coenzyme A and a NAD molecule through a acetaldehyde dehydrogenase resulting in a hydrogen ion, a NADH and an acetyl-coa which can be incorporated into the TCA cycle

Steps:
1. NADH + Hydrogen Ion + Oxygen + 3-(3-Hydroxyphenyl)propanoic acid => 3-(2,3-dihydroxyphenyl)propanoate + Water + NAD; enzyme: 3-(3-hydroxy-phenyl)propionate/3-hydroxycinnamic acid hydroxylase (mhpA); EC 1.14.13.127
2. 3-(2,3-dihydroxyphenyl)propanoate + Oxygen => Hydrogen Ion + 2-Hydroxy-6-ketononadienedicarboxylate; enzyme: 2,3-dihydroxyphenylpropionate 1,2-dioxygenase (mhpB)
3. Water + 2-Hydroxy-6-ketononadienedicarboxylate => Succinic acid + (2Z)-2-hydroxypenta-2,4-dienoate + Hydrogen Ion; enzyme: 2-hydroxy-6-oxononatrienedioate hydrolase (mhpC)
4. (2Z)-2-hydroxypenta-2,4-dienoate => 2-oxopent-4-enoate; spontaneous
5. 2-oxopent-4-enoate => Water + 4-hydroxy-2-oxopentanoate; enzyme: 2-hydroxypentadienoate hydratase (mhpD); EC 4.2.1.80
6. 4-hydroxy-2-oxopentanoate => Pyruvic acid + Acetaldehyde; enzyme: 4-hydroxy-2-oxovalerate aldolase (mhpE); EC 4.1.3.39
7. Coenzyme A + NAD + Acetaldehyde => NADH + Hydrogen Ion + Acetyl-CoA; enzyme: Acetaldehyde dehydrogenase (mhpF); EC 1.2.1.10
8. Pyruvic acid => Carbon dioxide + 2-Acetolactate; enzyme: acetohydroxybutanoate synthase / acetolactate synthase (ilvN, ilvB), acetohydroxybutanoate synthase / acetolactate synthase 2 (ilvN, ilvB), acetolactate synthase / acetohydroxybutanoate synthase 3 (ilvH, ilvI), acetolactate synthase / acetohydroxybutanoate synthase (ilvH, ilvI), acetohydroxybutanoate synthase / acetolactate synthase (ilvM, ilvG)
9. NADH + Hydrogen Ion + Oxygen + m-Coumaric acid => Water + NAD + 2-Hydroxy-3-(4-hydroxyphenyl)propenoic acid; enzyme: 3-(3-hydroxy-phenyl)propionate/3-hydroxycinnamic acid hydroxylase (mhpA); EC 1.14.13.127
10. Oxygen + 2-Hydroxy-3-(4-hydroxyphenyl)propenoic acid => Hydrogen Ion + 2-Hydroxy-6-ketononatrienedioate; enzyme: 2,3-dihydroxyphenylpropionate 1,2-dioxygenase (mhpB); EC 1.13.11.16
11. Water + 2-Hydroxy-6-ketononatrienedioate => 2-Hydroxy-2,4-pentadienoate + Hydrogen Ion + Fumaric acid; enzyme: 2-hydroxy-6-oxononatrienedioate hydrolase (mhpC); EC 3.7.1.14
12. 2-Hydroxy-2,4-pentadienoate => 2-oxopent-4-enoate; spontaneous
13. NADH + Hydrogen Ion + Oxygen + trans-Cinnamic acid => NAD + Cis-3-(3-carboxyethyl)-3,5-cyclohexadiene-1,2-diol; enzyme: 3-phenylpropionate dioxygenase system (hcaD, hcaF, hcaC, hcaE)
14. NAD + Cis-3-(3-carboxyethyl)-3,5-cyclohexadiene-1,2-diol => NADH + Hydrogen Ion + 2-Hydroxy-3-(4-hydroxyphenyl)propenoic acid; enzyme: 3-phenylpropionate-dihydrodiol/cinnamic acid-dihydrodiol dehydrogenase (hcaB); EC 1.2.1.10

Proteins:
Acetolactate synthase isozyme 1 small subunit (ilvN, P0ADF8); Acetolactate synthase isozyme 1 large subunit (ilvB, P08142); Acetolactate synthase isozyme 2 small subunit (ilvM, P0ADG1); Acetolactate synthase isozyme 3 large subunit (ilvI, P00893); Acetolactate synthase isozyme 3 small subunit (ilvH, P00894); 3-(3-hydroxy-phenyl)propionate/3-hydroxycinnamic acid hydroxylase (mhpA, P77397); 3-phenylpropionate/cinnamic acid dioxygenase subunit beta (hcaF, Q47140); 3-phenylpropionate-dihydrodiol/cinnamic acid-dihydrodiol dehydrogenase (hcaB, P0CI31); 2,3-dihydroxyphenylpropionate/2,3-dihydroxicinnamic acid 1,2-dioxygenase (mhpB, P0ABR9); 3-phenylpropionate/cinnamic acid dioxygenase subunit alpha (hcaE, P0ABR5); 3-phenylpropionate/cinnamic acid dioxygenase ferredoxin subunit (hcaC, P0ABW0); 4-hydroxy-2-oxovalerate aldolase (mhpE, P51020); Acetolactate synthase isozyme 2 large subunit (ilvG, P00892); 2-hydroxy-6-oxononadienedioate/2-hydroxy-6-oxononatrienedioate hydrolase (mhpC, P77044); Acetaldehyde dehydrogenase (mhpF, P77580); 2-keto-4-pentenoate hydratase (mhpD, P77608); 3-phenylpropionate/cinnamic acid dioxygenase ferredoxin--NAD(+) reductase component (hcaD, P77650)

Metabolites:
(2Z)-2-hydroxypenta-2,4-dienoate; 2-Acetolactate; 2-Hydroxy-2,4-pentadienoate; 2-Hydroxy-3-(4-hydroxyphenyl)propenoic acid; 2-Hydroxy-6-ketononadienedicarboxylate; 2-Hydroxy-6-ketononatrienedioate; 2-oxopent-4-enoate; 3-(2,3-dihydroxyphenyl)propanoate; 3-(3-Hydroxyphenyl)propanoic acid; 4-hydroxy-2-oxopentanoate; Acetaldehyde; Acetyl-CoA; Carbon dioxide; Cis-3-(3-carboxyethyl)-3,5-cyclohexadiene-1,2-diol; Coenzyme A; Fumaric acid; Hydrogen Ion; NAD; NADH; Oxygen; Pyruvic acid; Succinic acid; Water; m-Coumaric acid; trans-Cinnamic acid

References:
PMID 3777934, PMID 9098055, PMID 9278503, PMID 16738553, PMID 8752345, PMID 9758851, PMID 2989782, PMID 2989781, PMID 7686882, PMID 3897211, PMID 3550695, PMID 1569580